Cholinergic anti-inflammatory pathway (CAP)
Neuroimmune Interactions in Inflammation and Acute Kidney Injury. Tsuyoshi Inoue, et al. Front Immunol. 2017;8:945. PMC5552660, F1

Cholinergic anti-inflammatory pathway (CAP). The CAP links the nervous system and immune system. The activity of afferent vagus nerve fibers is stimulated by cytokines and pathogen-associated molecular pattern molecules. The signal activates efferent vagus nerve fibers through the nucleus tractus solitarius (NTS) and dorsal motor nucleus of the vagus in the brain. The efferent vagus nerve (cholinergic) stimulates CD4 T cells in spleen via the splenic sympathetic (adrenergic) nerve. Release of norepinephrine binds to β2-adrenergic receptors (β2ARs) on CD4 T cells, which then elicits release of acetylcholine (ACh). ACh binding to alpha 7 nicotinic acetylcholine receptors (α7nAChRs) on macrophages produces an anti-inflammatory response, such as TNF-α suppression. Ultrasound and C1 neuron stimulation also activate the pathway and produce organ protective effects.

Possible Homo sapiens genes, matched automatically to the figure's text: NTS, CD4, TNF
Possible Mus musculus genes, matched automatically to the figure's text: Nts, Cd4, Tnf
